A compound

[Properties]
  Formula: C10H13NO3
  Exact mass: 195.0895
  Mol weight: 195.21

[Classification]
  Narcotics and psychotropics in Japan [br08308.html] > Narcotics by Cabinet Order Article 1 (163 substances)

Name of this compound: N-Hydroxy-3,4-methylenedioxyamphetamine
KEGG compound C22807
Also called: N-[alpha-Methyl-3,4-(methylenedioxy)phenethyl]hydroxylamine; N-Hydroxy MDA

[Cross-references]
  CAS: 74698-47-8
  PubChem: 497620162
